Participants:
- 4-[(E)-2-(3,4-dihydroxyphenyl)ethenyl]-1,7-dihydroxy-2,3,5-trioxabicyclo[2.2.2]oct-7-en-6-one [4-[(E)-2-(3,4-dihydroxyphenyl)ethenyl]-1-hydroxy-6-oxo-2,3,5-trioxabicyclo[2.2.2]oct-7-en-7-olate]: CHEBI:190291; formula C13H9O8, charge -1; SMILES O=C1OC2(/C=C/c3ccc(O)c(O)c3)C=C([O-])C1(O)OO2
- (E)-caffeoylpyruvate: CHEBI:190290; formula C12H9O6, charge -1; SMILES O=C(/C=C/c1ccc(O)c(O)c1)/C=C(/O)C(=O)[O-]
- hnu [photon]: CHEBI:30212
- CO2 [carbon dioxide]: CHEBI:16526; formula CO2, charge 0; SMILES O=C=O
Reaction SMILES (left to right): O=C1OC2(/C=C/C3=CC(O)=C(O)C=C3)C=C([O-])C1(O)OO2>>O=C(/C=C/C1=CC(O)=C(O)C=C1)/C=C(/O)C(=O)[O-].O=C=O
Status: approved, chemically balanced.

Literature: PMID:30478037, PMID:28508049

These participants make up RHEA:71151: 4-[(E)-2-(3,4-dihydroxyphenyl)ethenyl]-1,7-dihydroxy-2,3,5-trioxabicyclo[2.2.2]oct-7-en-6-one = (E)-caffeoylpyruvate + hnu + CO2
Comment: This reaction can occur spontaneously. RHEA:71151 part of RHEA:71143
